ACOT8 (Homo sapiens): relations recorded in Comparative Toxicogenomics Database
Pathway Commons computed the links between genes from records about chemicals. Many just mean that two genes share a chemical or a treatment in the cited papers.

ACOT8 is affected by 2-palmitoylglycerol [PMID 37199045]; 4,4'-sulfonyldiphenol [PMID 31601247]; CGP 52608 [PMID 28238834]; GW 4064 [PMID 30611723]; Lactic Acid [PMID 30851411]; Resveratrol [PMID 23557933]; amiodarone [PMID 19774075]; atrazine [PMID 22378314]; benzo[a]pyrene [PMID 27901495]; cadmium dichloride [PMID 21457566]; copper(II) sulfate [PMID 19549813]; diuron [PMID 35967413]; doxorubicin [PMID 29803840]; methyl methanesulfonate [PMID 23649840]; oleic acid [PMID 30611723]; orlistat [PMID 30667213]; ozone [PMID 35430440]; paclitaxel [PMID 30667213].
ACOT8 is in a complex with RORA.